MNXR104352: Serine mitochondrial transport via proton symport

Reaction: PMF (MNXM01) [side 1] + L-serine (MNXM737787) [side 1] = PMF (MNXM01) [side 2] + L-serine (MNXM737787) [side 2]
Mass and charge balanced. Transport between compartments.
Compounds:
- PMF (MNXM01; mnx:PMF), H, charge 1, SMILES [H+]
- L-serine (MNXM737787; chebi:33384), C3H7NO3, charge 0, SMILES [NH3+][C@@H](CO)C(=O)[O-]
EC numbers: 2.A.42.-.-

The same reaction in each source database:
- BiGG SERt2m (Serine mitochondrial transport via proton symport): H+ [mitochondrion] + L-Serine [mitochondrion] = H+ [cytosol] + L-Serine [cytosol]
- BiGG SERt2r (L serine reversible transport via proton symport): H+ [cytosol] + L-Serine [cytosol] = H+ [extracellular] + L-Serine [extracellular]
- BiGG SERt2rpp (L-serine reversible transport via proton symport (periplasm)): H+ [cytosol] + L-Serine [cytosol] = H+ [periplasm] + L-Serine [periplasm]
- BiGG SERth (Amino acid transporter (ser-L), chloroplast): H+ [chloroplast] + L-Serine [chloroplast] = H+ [cytosol] + L-Serine [cytosol]
- MetaCyc RXN-14650 (L-serine:proton symport): L-serine [outside] + H+ [outside] => L-serine [inside] + H+ [inside]
- MetaCyc TRANS-RXN-71 (L-serine:proton symport): H+ [outside] + L-serine [outside] <=> H+ [inside] + L-serine [inside]
- Rhea 28887: L-serine(in) + H(+)(in) = L-serine(out) + H(+)(out)
- SABIO-RK 13941#1 (13941): H+ [inside] + Serine [inside] <=> H+ [outside] + Serine [outside]
- ModelSEED rxn05307 (TRANS-RXNBWI-115637.ce.maizeexp.SER_SER; Amino acid transporter (ser-L); General amino acid permease AGP1; L-serine reversible transport via proton symport; L-serine transport in via proton symport; L-serine:proton symport; L-serinereversibletransportviaprotonsymport; TRANS-RXN-71.cp; serine transport via proton symport): L-Serine [outside] + H+ [outside] = L-Serine [inside] + H+ [inside]
- ModelSEED rxn09246 (TRANS-RXN-71.cp; Amino acid transporter (ser-L); General amino acid permease AGP1; L-serine reversible transport via proton symport; L-serine transport in via proton symport; L-serine:proton symport; L-serinereversibletransportviaprotonsymport; serine transport via proton symport): L-Serine [outside] + H+ [outside] = L-Serine [inside] + H+ [inside]
- ModelSEED rxn09714 (serine mitochondrial transport via proton symport; Amino acid transporter (ser-L); General amino acid permease AGP1; L-serine reversible transport via proton symport; L-serine transport in via proton symport; L-serine:proton symport; L-serinereversibletransportviaprotonsymport; SERt2m; TRANS-RXN-71.cp; serine transport via proton symport): L-Serine [inside] + H+ [inside] = L-Serine [outside] + H+ [outside]
- ModelSEED rxn34405 (Amino acid transporter (ser-L), chloroplast; Amino acid transporter (ser-L); General amino acid permease AGP1; L-serine reversible transport via proton symport; L-serine transport in via proton symport; L-serine:proton symport; L-serinereversibletransportviaprotonsymport; R_SERth; TRANS-RXN-71.cp; serine transport via proton symport): L-Serine [inside] + H+ [inside] = L-Serine [outside] + H+ [outside]
- ModelSEED rxn42988 (Cotransport of L-serine and H+): 2 L-Serine [outside] + 2 H+ [outside] = 2 L-Serine [inside] + 2 H+ [inside]
- VMH SERt2r: h [extracellular] + L-serine [extracellular] => h [cytosol] + L-serine [cytosol]
- VMH SERt2rpp: h [periplasm] + L-serine [periplasm] => h [cytosol] + L-serine [cytosol]
- VMH r2471: h [extracellular] + L-serine [extracellular] => h [cytosol] + L-serine [cytosol]
- VMH r2471pp: h [periplasm] + L-serine [periplasm] => h [cytosol] + L-serine [cytosol]
